MNXR206151: reaction in the MetaNetX namespace

Reaction: nitrite + 6 Ferrocytochrome C + 8 H(+) = 6 Ferricytochrome c + NH4(+) + 2 H2O
Mass and charge balanced.
Compounds:
- nitrite (MNXM107; chebi:16301), NO2, charge -1, SMILES O=N[O-]
- Ferrocytochrome C (MNXM1582439; vmhM:focytC), C42H52FeN8O6S2, charge 0, SMILES CN=C(O)C(N)CSC(C)C1=C(C)/C2=C/C3=C(C(C)SCC(N)C(=O)[N-]C)C(C)=C(/C=C4NC(=C\C5=N/C(=C\C1=N2)C(C)=C5CCC(=O)O)/C(CCC(=O)[O-])=C\4C)N3.[Fe+2]
- H(+) (MNXM1; mnx:PROTON), H, charge 1, SMILES [H+]
- Ferricytochrome c (MNXM1582433; vmhM:ficytC), C42H52FeN8O6S2, charge 1, SMILES CN=C(O)C(N)CSC(C)C1=C(C)/C2=C/C3=C(C(C)SCC(N)C(=O)[N-]C)C(C)=C(/C=C4NC(=C\C5=N/C(=C\C1=N2)C(C)=C5CCC(=O)O)/C(CCC(=O)[O-])=C\4C)N3.[Fe+3]
- NH4(+) (MNXM729302; chebi:28938), H4N, charge 1, SMILES [H][N+]([H])([H])[H]
- H2O (WATER; mnx:WATER), H2O, charge 0, SMILES [H]O[H]

The same reaction in each source database:
- VMH NTRIR5: 2 Water + Ammonium + 6 Ferricytochrome c => 8 h + 6 Ferrocytochrome C + Nitrite
- VMH NTRIR5i: 2 Water + Ammonium + 6 Ferricytochrome c => 8 h + 6 Ferrocytochrome C + Nitrite
